SynGO synapse annotation of Anks1b
Organism: Mus musculus
Type: Gene Ontology causal activity model
Rationale: Impaired NMDAR-dependent plasticity at Sch-CA1 synapses in AIDA-1 cKO mice (Fig. 6). Altered GluN2A-mediated and GluN2B-mediated synaptic transmission and synaptic expression in AIDA-1 cKO mice (Fig. 4). 6/9/2017 Pim - Since the AIDA-1 protein is preferentially localized in the PSD, the regulation of synaptic transmission and LTP induction is annotated by SynGO.. Experimental description: To generate forebrain-specific AIDA-1 cKO mice, we crossed AIDA-1(fl/fl) mice with previously characterized CaMKII-Cre transgenic mice (p. 8987)

Annotated activities:
1. activity of Anks1b [PMID 26085624]
   part of: chemical synaptic transmission, postsynaptic (occurs in Schaffer collateral - CA1 synapse) [PMID 26085624]

Gene products: Anks1b